Regulon: NagQ regulon
Organism: Burkholderia xenovorans LB400
Source: RegPrecise 3
Regulator type: Transcription factor
Regulation mode: repressor
Size: 5 genes in 1 operons
Method: comparative genomics reconstruction; positions are relative to the first gene's start codon
Biological process: N-acetylglucosamine utilization
Effector: N-acetylglucosamine
Regulator family: GntR/Others
Regulator locus tag: Bxe_A4156
Regulog: NagQ - Burkholderia

Regulated operons:
- nagQ-nagA-nagB2-ptsI-nagE. Site: TGGTATTATGTTGGTTAT at -74 (score 5.1). Genes: nagQ (Bxe_A4156): Ttranscriptional regulator of N-Acetylglucosamine utilization, GntR family; nagA (Bxe_A4155): N-acetylglucosamine-6-phosphate deacetylase (EC 3.5.1.25); nagB2 (Bxe_A4154): Glucosamine-6-phosphate deaminase [isomerizing], alternative (EC 3.5.99.6); ptsI (Bxe_A4153): PTS system, glucose-specific IIA component (EC 2.7.1.69) / Phosphocarrier protein of PTS system / Phosphoenolpyruvate-protein phosphotransferase of PTS system (EC 2.7.3.9); nagE (Bxe_A4152): PTS system, N-acetylglucosamine-specific IIA component (EC 2.7.1.69) / PTS system, N-acetylglucosamine-specific IIB component (EC 2.7.1.69) / PTS system, N-acetylglucosamine-specific IIC component (EC 2.7.1.69).
